Organism: Homo sapiens
Source: CollecTRI2
Regulator class: candidate transcription cofactor
Content: signed links from curated resources and from text mining of abstracts (ExTRI2); counts in brackets are statements of an increase or a decrease

Activated targets (1):
- PLAT (plasminogen activator, tissue type): ExTRI2 (2 up, 0 down); PMID 19747485, 24747176, 28890397, 19067769

Targets with no sign in the literature, given a positive sign by the database's default rules (7):
- HADHB (hydroxyacyl-CoA dehydrogenase trifunctional multienzyme complex subunit beta): ExTRI2; PMID 28890397
- PKD1 (polycystin 1, transient receptor potential channel interacting): ExTRI2; PMID 9230505
- PRM2 (protamine 2): ExTRI2; PMID 35608054, 12771233
- PRM3 (protamine 3): ExTRI2; PMID 9827065
- SERPIND1 (serpin family D member 1): ExTRI2; PMID 7908224
- SOCS1 (suppressor of cytokine signaling 1): ExTRI2; PMID 9919312
- TBXA2R (thromboxane A2 receptor): ExTRI2; PMID 31271729, 28890397, 16499875, 19067769, 15691336

Regulator: PRM1 (protamine 1)
